# gluconate/galactonate dehydratase
KEGG ortholog K05308
Symbol: gnaD
EC: 4.2.1.140

[Reactions catalysed]
D-Gluconic acid <=> 2-Dehydro-3-deoxy-D-gluconate + H2O (R01538)
D-Galactonate <=> 2-Dehydro-3-deoxy-D-galactonate + H2O (R03033)

[Pathways]
Pentose phosphate pathway (map00030)
Galactose metabolism (map00052)
Metabolic pathways (map01100)
Microbial metabolism in diverse environments (map01120)
Carbon metabolism (map01200)

[Modules]
Semi-phosphorylative Entner-Doudoroff pathway, gluconate => glycerate-3P (M00308)
Non-phosphorylative Entner-Doudoroff pathway, gluconate/galactonate => glycerate (M00309)
Semi-phosphorylative Entner-Doudoroff pathway, gluconate/galactonate => glycerate-3P (M00633)

[Functional classification]
Enzymes > 4. Lyases > 4.2  Carbon-oxygen lyases > 4.2.1  Hydro-lyases > 4.2.1.140  gluconate/galactonate dehydratase

[Cross-references]
COG: COG4948

[References]
Kim S and Lee SB. Identification and characterization of Sulfolobus solfataricus D-gluconate dehydratase: a key enzyme in the non-phosphorylated Entner-Doudoroff pathway. Biochem J 387:271-80 (2005) doi:10.1042/BJ20041053
